NKIRAS1: innate immunity interactions
Curated in InnateDB. Organism: Homo sapiens.

- APP interacts with NKIRAS1 (physical association). protein array, PMID 21832049
- NKIRAS1 physically interacts with Nfkbib (physical interaction). anti tag coimmunoprecipitation, T cell, T-lymphocyte cell line, PMID 15024091